Actb: innate immunity interactions
Curated in InnateDB. Organism: Mus musculus.

- Complex of 6 interactors (physical association). tandem affinity purification, fibroblast, embryonic fibroblast cell line, PMID 17623278
- Elavl4 interacts with Actb (physical association; Actb rna). coimmunoprecipitation, epithelial cell, teratocarcinoma cell line, PMID 15086518